Reaction class: C1b-C8x:*-*:C5a+N1a-C8y+N5x; C5a-C8y:O5a+*-*+C8y:C1b+C1b-C1b+C8x; N1a-N5x:*-C8y:C1b-C8x
KEGG reaction class RC01476 (atom-type changes at the reaction centre, the different atoms and the matched atoms)

Substrate-product pairs
* Pyridoxine phosphate / 3-Amino-2-oxopropyl phosphate

Reactions
* 3-Amino-2-oxopropyl phosphate + 1-Deoxy-D-xylulose 5-phosphate <=> Pyridoxine phosphate + Orthophosphate + 2 H2O (R05838)

Pathways
* Vitamin B6 metabolism (rn00750)
* Metabolic pathways (rn01100)
* Biosynthesis of cofactors (rn01240)

Orthologs
* pyridoxine 5-phosphate synthase [EC:2.6.99.2] (K03474)
